RYBP (RING1 and YY1 binding protein)
Signalling relations curated in SPIKE. Organism: Homo sapiens.

- Interacts with: TP53 (IP) [PMID 19098711]; E2F2 (IP) [PMID 16189514]; E2F6 (IP) [PMID 11171983, 16189514]; FADD (IP) [PMID 16189514]; YY1 (IP) [PMID 16189514]; UBC (IP) [PMID 17070805]; RING1 (IP) [PMID 16189514]; H2AC17 [PMID 17070805]; MDM2 (IP) [PMID 19098711]